Left side:
- (2R)-2-hydroperoxydodecanoate: CHEBI:149611; formula C12H23O4, charge -1; SMILES CCCCCCCCCC[C@@H](OO)C(=O)[O-]
- H(+) [hydron]: CHEBI:15378; formula H, charge 1; SMILES [H+]
Right side:
- undecanal: CHEBI:46202; formula C11H22O, charge 0; SMILES CCCCCCCCCCC=O
- CO2 [carbon dioxide]: CHEBI:16526; formula CO2, charge 0; SMILES O=C=O
- H2O [water]: CHEBI:15377; formula H2O, charge 0; SMILES O
Reaction SMILES (left to right): CCCCCCCCCC[C@@H](OO)C(=O)[O-].[H+]>>[H]C(=O)CCCCCCCCCC.O=C=O.[H]O[H]
Status: approved, chemically balanced.

Literature: PMID:10938370

These participants make up RHEA:68484: (2R)-2-hydroperoxydodecanoate + H(+) = undecanal + CO2 + H2O
Comment: This reaction can occur spontaneously.
Specific form of: a (2R)-2-hydroperoxy fatty acid + H(+) = a fatty aldehyde + CO2 + H2O (RHEA:68476)
